bisphenol A (part 3 of 39)
Homo sapiens, Comparative Toxicogenomics Database, MeSH C006780

- OSBP2, OSBPL1A, OSBPL2, OSBPL5, OSBPL6, OSBPL8, OSTCP1, OSTM1, OTOF, OTUD7A, OTULINL, OVCH1, OXCT1, P3H2, PA2G4, PABPC1L, PABPC3, PACRG, PACS1, PACS2, PADI1, PADI6, PAK2, PAM, PANX1, PAPPA, PAQR5, PARD3B, PARN, PARP10, PARP14, PARVA, PARVG, PATE2, PAX3, PAX7, PBX1, PBX4, PCARE, PCAT19, PCBP1-AS1, PCBP3, PCDH18, PCDH7, PCDHA1, PCDHB13, PCDHB2, PCED1B, PCGEM1, PCGF3, PCMTD1, PCNA, PCNX2, PCSK2, PCYOX1L, PCYT2, PDCD1LG2, PDCD4, PDE1A, PDE1B, PDE3A, PDE7A, PDE8B, PDGFB, PDGFC, PDIA6, PDIK1L, PDLIM1, PDXK, PDZD2, PDZRN3, PEBP4, PECR, PEDS1, PEMT, PFDN6, PFKL, PGK2, PGM2, PHACTR1, PHF20L1, PHF21A, PHIP, PHLDB3, PHTF1, PI4K2B, PID1, PIEZO1, PIK3AP1, PIK3CB, PIK3CD, PIK3R2, PIK3R4, PIK3R5, PIK3R6, PIKFYVE, PIP4K2A, PIP4P2, PIP5K1B, PISD, PITRM1, PITX1-AS1, PITX2, PJA1, PKDCC, PKNOX1, PLA2G12B, PLA2G1B, PLA2G3, PLA2G6, PLCB1, PLCD4, PLCE1, PLCG2, PLCH1, PLEKHA7, PLEKHD1, PLEKHG5, PLEKHO1, PLK5, PLOD2, PLP2, PLPP1, PLPP3, PLRG1, PLVAP, PLXNA1, PLXNA2, PLXND1, PM20D1, PMEPA1, PML, PMPCA, PMS2P3, PNKD, PNLDC1, PNMA8B, PNOC, PNPLA4, PNPLA6, PNRC1, PNRC2, PODN, POFUT2, POLA1, POLD3, POLR1HASP, POLR3A, POLR3E, POMC (PMID 31601247)
- POMGNT2, POPDC1, POR, POT1, POU4F3, POU6F1, POU6F2, PP12613, PPARD, PPARG, PPARGC1A, PPARGC1B, PPEF1, PPFIBP1, PPFIBP2, PPHLN1, PPID, PPIL6, PPL, PPM1H, PPM1N, PPP1CC, PPP1R13B, PPP1R13L, PPP1R14D, PPP1R16B, PPP1R3G, PPP2R1B, PPP2R2C, PPP2R5E, PPP3CB, PPP4R1L, PPP4R3B, PPP5C, PPT2, PRB4, PRDM1, PRDM11, PRDM16-DT, PRDM6, PRIM2, PRKAR1B, PRKCA, PRKCB, PRKCE, PRKCH, PRKCZ, PRKD1, PRM1, PRNT, PROX1, PRR18, PRR23C, PRR5L, PRRC2B, PRSS16, PRSS27, PRSS55, PSD2, PSEN1, PSMA8, PSMB8, PSORS1C1, PSTPIP1, PTBP2, PTCHD1-AS, PTDSS2, PTK2B, PTN, PTPN13, PTPN21, PTPN3, PTPRA, PTPRO, PTPRS, PTPRU, PTTG1, PVT1, PWAR5, PXDNL, PYROXD2, PYY2, PZP, QTMAN, R3HDM1, RAB11FIP4, RAB7A, RABEP1, RABGAP1L, RAD51B, RAD51L3-RFFL, RAET1K, RAI1, RAI14, RALGPS2, RAMP1, RANBP3L, RAPGEF1, RAPGEF5, RAPGEFL1, RASSF2, RASSF4, RAX, RBFOX1, RBKS, RBM19, RBM43, RBM5, RBMS3, RBPMS, RCBTB2, RCC1, RCN1, RD3, RDH10, RDH11, RDH12, RDUR, REC8, RER1, RFLNA, RFTN1, RFX3, RGL1, RGL3, RGS1, RGS12, RGS20, RGS7, RGS7BP, RHBDL2, RHOH, RHOT1, RHOT2, RHOV, RIMS4, RIN2, RIPOR1, RIPOR3, RLBP1, RMI2, RNF10, RNF125, RNF126P1, RNF130, RNF2, RNF212, RNF24, RNH1, RNPS1 (PMID 31601247)
- ROPN1L, RPAP3, RPGRIP1L, RPL37A, RPL39, RPP40, RREB1, RRP1, RSRC1, RTF1, RTF2, RTTN, RUNDC3A, RUNDC3B, RUNX1, RUNX1T1, RXRG, RYR2, S100A5, SAAL1, SALL3, SAMD11, SAMSN1, SAT2, SBK2, SBNO2, SCAMP2, SCAND3, SCARB1, SCGN, SCIN, SCNN1D, SCOC, SCRIB, SEC16B, SEC61A2, SELENON, SELENOO, SELENOS, SEMA3C, SEMA3D, SEMA5A, SEPT5-GP1BB, SERPINA6, SERPINA7, SERPING1, SERPINI2, SEZ6, SF3B3, SFMBT1, SFRP2, SGCA, SGCD, SGF29, SGK1, SGMS1, SGMS2, SH2D3A, SH3BP2, SH3GL3, SH3KBP1, SH3TC1, SH3TC2, SH3YL1, SHANK3, SHC3, SHCBP1, SHISA3, SHPK, SHQ1, SIGLEC8, SIK3, SIM2, SINHCAF, SIPA1L1, SIPA1L2, SIPA1L3, SIRT4, SIX3, SKAP2, SKI, SKOR1, SLAMF8, SLC12A8, SLC14A2, SLC15A4, SLC16A1, SLC17A2, SLC20A2, SLC22A12, SLC22A17, SLC24A2, SLC25A18, SLC25A26, SLC25A35, SLC25A41, SLC25A45, SLC25A47, SLC26A8, SLC28A1, SLC29A1, SLC2A12, SLC2A14, SLC2A1-DT, SLC2A3, SLC35G6, SLC36A3, SLC38A6, SLC38A7, SLC39A14, SLC43A2, SLC44A5, SLC45A1, SLC45A4, SLC46A3, SLC47A1, SLC4A5, SLC51A, SLC66A3, SLC67A1, SLC67A1-AS, SLC6A18, SLC6A20, SLC6A3, SLC6A6, SLC7A1, SLC7A8, SLC9A9, SLC9B1, SLCO3A1, SLCO4A1, SLFN11, SLFNL1, SLITRK1, SLITRK6, SLMAP, SLTM, SLX9, SMAD7, SMARCB1, SMARCD3, SMCO4, SMG5, SMG6, SMIM10, SMIM3, SMIM31, SMIM9, SNAP25, SNCAIP (PMID 31601247)
- SNED1, SNORA8, SNORD114-3, SNORD119, SNRNP200, SNRPN, SNTG2, SNUPN, SNX10, SNX29, SNX29P2, SNX31, SNX8, SOD2, SOD3, SORBS2, SORCS2, SOSTDC1, SOX18, SOX7, SP3, SP9, SPARC, SPATA13, SPATA16, SPATS2L, SPC25, SPECC1, SPIDR, SPINT2, SPNS3, SPOPL, SPP1, SPTBN5, SRCAP, SRD5A3-AS1, SREBF1, SRF, SRGN, SRI, SRPK2, SRRM3, SRRM4, SSH1, SSTR3, ST7, ST8SIA2, STAC, STAP1, STATH, STIMATE, STK24, STK3, STK32B, STK32C, STPG1, STRAP, STRIP1, STRIP2, STRN4, STT3B, STX1A, STX5, STXBP5, STXBP6, SUGCT, SULT1A2, SULT2B1, SUMF1, SUN2, SUPT20H, SUPT5H, SWT1, SYCE1L, SYK, SYN2, SYNE1, SYP, SYT13, SYT14, SYT3, SYT4, SYT9, SZRD1, TACC3, TACR1, TACR2, TAF15, TAF4B, TAF6, TAFA4, TAFA5, TASOR, TATDN2, TAX1BP1, TBC1D10A, TBC1D16, TBC1D2, TBC1D22A, TBC1D4, TBCD, TBL3, TBX1, TBX5, TCEA2, TCERG1L, TCF12, TCF21, TCF3, TCF4, TCHHL1, TCL1B, TCOF1, TDRD5, TDRD6, TDRD9, TEAD1, TECPR1, TENM1, TENT4A, TENT4B, TES, TET3, TEX44, TFCP2L1, TFDP1, TGFB2, TGFBR1, TGM7, THBS2, THBS4, THEMIS, THRA, TIAM2, TINAGL1, TK2, TKTL2, TLE2, TLX1, TM4SF19, TMCC1, TMCC2, TMCC3, TMCO5A, TMEFF2, TMEM132E-DT, TMEM170A, TMEM175, TMEM184A, TMEM200B (PMID 31601247)
- TMEM250, TMEM260, TMEM41B, TMEM52B, TMEM63B, TMEM63C, TMOD3, TNFAIP8, TNFSF11, TNFSF13B, TNIK, TNNI1, TNRC6B, TNXB, TONSL, TOP2B, TOP3B, TOX2, TP53I11, TPO, TPP1, TPRG1, TPRKB, TPSD1, TPTE2P3, TRABD2B, TRAPPC12, TRAPPC3L, TRDMT1, TRERF1, TRIM25, TRIM38, TRIM40, TRIM5, TRIM69, TRMT13, TRNP1, TRPC4AP, TRPM1, TRPV6, TRRAP, TRUB1, TSG101, TSPAN11, TSPAN18, TSPAN4, TSPAN6, TSPAN8, TSPAN9, TSPEAR, TTBK1, TTC17, TTC28, TTC34, TTC38, TTC39C, TTC7A, TTC7B, TTI2, TTK, TTLL2, TTTY14, TTYH2, TUBB1, TULP4, TUNAR, TVP23A, TWIST2, TWSG1, TXN2, TXNRD2, TXNRD3, TYK2, TYRP1, U2SURP, UACA, UBA6-DT, UBAC1, UBAP1, UBE2D1, UBE2L3, UBE2MP1, UBE2QL1, UBE2S, UBE2V2, UBE2W, UBL3, UBR3, UBTD1, UBXN11, UCHL5, UCP1, UCP3, UHRF2, ULBP3, ULK1, UMAD1, UNC5B, UNC5C, UPB1, UPP2, USH1C, USP12, USP21, USP24, USP25, USP35, USP43, USP44, USP53, USP7, UST, UTRN, UTS2, UVRAG, VAMP3, VAPA, VAX2, VDAC1, VGLL2, VGLL4, VIPR2, VOPP1, VPS13D, VPS28, VPS35L, VPS37C, VPS45, VPS4A, VPS53, VSIG2, VSTM2B-DT, VSTM2L, VTI1A, VWA1, VWA5A, VWA8, VWC2, WAC, WDFY2, WDFY3, WDR1, WDR20, WDR24, WDR25, WDR35, WDR55, WDR81, WDR89, WEE1 (PMID 31601247)
- WFDC1, WHAMM, WHRN, WIPF3, WIZ, WNK2, WNT5A, WRNIP1, WWOX, XAB2, XCR1, XIRP2, XKR4, XXYLT1, YAE1, YAF2, YARS2, YBX1, YIPF4, YJU2, YJU2B, YTHDC1, ZBTB17, ZBTB20, ZBTB24, ZBTB34, ZBTB40, ZBTB7A, ZBTB7C, ZC2HC1C, ZC3H12D, ZC3H3, ZC3HC1, ZCCHC14, ZCCHC4, ZDHHC1, ZDHHC11, ZDHHC7, ZFAT, ZFP14, ZFPM1, ZFR2, ZFYVE27, ZFYVE28, ZHX2, ZKSCAN3, ZKSCAN7, ZMIZ1, ZMIZ1-AS1, ZMYM2, ZNF169, ZNF219, ZNF234, ZNF266, ZNF276, ZNF277, ZNF280D, ZNF284, ZNF292, ZNF30, ZNF329, ZNF333, ZNF347, ZNF407, ZNF423, ZNF468, ZNF500, ZNF506, ZNF527, ZNF541, ZNF558, ZNF57, ZNF587, ZNF595, ZNF618, ZNF662, ZNF672, ZNF711, ZNF732, ZNF778, ZNF782, ZNF799, ZNF800, ZNF804B, ZNF835, ZNF839, ZNF879, ZNRF3, ZP1, ZPR1, ZSWIM4, ZSWIM7, ZSWIM8, ZZEF1 (PMID 31601247)
- ANGPT2, BCL2, IL10RB, IL12RB1, IL12RB2, IL13RA1, IL13RA2, IL15, IL15RA, IL21R, IL23R, IL33, IL4R, IL6R, IL7, JAK1, JAK2, JAK3, KITLG, LAMC2, MTOR, NTF4, NTRK1, PIAS1, SOCS5, STAT1, STAT3, STAT5B, TP53, YWHAE (PMID 38338858)
- ARHGAP11A, BCO1, BID, BOLA3, CA2, CCDC80, DDX52, EEF2KMT, GDA, MALL, MCUR1, NT5E, NUP98, PPME1, RBBP8, RPL27A, SHC4, SLC52A2, SYNCRIP, TIAM1 (PMID 22576693)
- ASAH1, ATP5MC3, CUL3, HSPA1L, NDUFV2, RAD23B, UBAP2 (PMID 28582417)
- FLT4, IL21, IL24, IL31RA (PMID 38338861)
- HOXA10, NDN (PMID 23590724)
- IGF2, PPARA (PMID 29513082)

Bisphenol A results in decreased expression of protein:
- AAK1, AARS1, ABAT, ABCE1, ACAP2, ACO2, ACP1, ACSS1, ACTA2, ACTB, ACTBL2, ACTG1, ADAP2, ADAR, ADPGK, ADPRH, ADRM1, ADSS1, ADSS2, AFDN, AHCYL1, AHCYL2, AIMP1, AKAP13, ALAD, ALDH1A1, ALDOC, ALMS1, AMBP, AMDHD2, ANAPC4, ANK1, ANXA11, ANXA6, AP1G2, AP1M1, APEH, APMAP, APOB, APPL1, AQR, ARAP1, ARCN1, ARFGEF1, ARFIP1, ARHGAP26, ARHGAP4, ARHGEF6, ARHGEF7, ARID1A, ARID1B, ARID3A, ARMC1, ARPC1A, ARPC2, ARPC5L, ASAP1, ASCC3, ASH2L, ATG3, ATIC, ATL2, ATP1A1, ATP2B1, ATP2B4, ATP5F1A, ATP6V1E1, BAG3, BAZ1B, BCAP31, BCL9L, BCOR, BHMT, BIN1, BIRC6, BLVRA, BOP1, BPGM, BRAT1, BRCC3, BTK, BZW1, C1QA, C1QTNF3, C4BPA, C6orf47, C7, C8A, CALR, CANX, CAP2, CAPN2, CAPN7, CAPZA2, CARHSP1, CARMIL1, CARNS1, CASP1, CASP4, CAST, CATSPERG, CAVIN2, CCDC33, CCDC93, CD109, CD14, CDC37, CDC42BPB, CDC5L, CDYL, CERCAM, CHAT, CHD3, CKAP5, CLIC2, CLIP1, CLTA, CMTR1, CNGB1, CNOT6L, COASY, COG1, COG3, COG7, COL10A1, COL2A1, COL5A1, COL7A1, COMMD1, COMT, COPS7A, CORO7, CPB2, CPN2, CPSF2, CPSF6, CPT2, CPVL, CROT, CRYBG2, CRYZ, CSNK2A2, CSRP1, CSRP2, CTDSPL2, CTNNA2, CTNNBL1, CTPS1, CTSG, CTSL (PMID 31675489)
- CUL3, CUL4B, CUX1, DCHS1, DCPS, DCXR, DDB2, DDT, DDX19A, DDX23, DDX3X, DDX3Y, DDX46, DDX5, DEK, DENND4B, DHPS, DHX36, DHX38, DIAPH1, DIAPH2, DICER1, DIP2B, DIS3, DKC1, DLAT, DLG1, DLST, DNAH17, DNAJB1, DNAJC10, DNAJC13, DNMT3A, DOCK1, DOCK11, DOCK5, DOCK8, DOP1B, DPP4, DPP9, DRG2, DSG2, DSP, DST, DYNC1LI1, DYNC1LI2, DYNC2H1, DYNLL1, EDEM3, EFHD1, EFL1, EFR3A, EGFR, EHBP1L1, EIF1AX, EIF2AK2, EIF2B5, EIF2S2, EIF3G, EIF4B, EIF4G2, EIPR1, ELOB, ELOC, EMG1, EML2, EML3, ENPP1, EPB41L2, EPHX1, EPHX2, EPM2AIP1, EPN1, EPPK1, EPRS1, EPS15, EPS15L1, EPS8L1, EPS8L2, ERBIN, ERICH3, ERO1A, ERVFRD-1, ESAM, ESD, ESYT2, ETFB, EXOC3, EXOC4, EXOC7, FAM91A1, TSLIG3A, FAT4, FBL, FBN2, FBN3, FBXO7, FCN1, FCN2, FCN3, FEN1, FGD3, FGD4, FGL1, FH, FHL1, FHOD1, FIS1, FKBP2, FLAD1, FLII, FLOT2, FLT1, FMNL2, FMOD, FMR1, FN3K, G6PD, GAK, GALE, GAPVD1, GBE1, GBF1, GFPT1, GGA1, GGH, GH2, GIMAP4, GIPC1, GIT1, GLB1, GLYR1, GMPPB, GMPR2, GNA11, GNA13, GNB1, GNB2, GNE, GOLT1B, GPLD1, GPNMB, GPS1, GRWD1, GSDME, GSPT2, GSR, GSTK1, GSTM1, GSTM2 (PMID 31675489)
- GTF2H1, GTF2H3, GTF2H4, GTF3C4, GUCY1B1, GYG1, H1-4, H2AC1, H2AC21, HADH, HADHA, HAT1, HBB, HBD, HBM, HCFC1, HDAC6, HDGFL2, HEATR5A, HEATR5B, HEBP1, HECTD1, HERC4, HEXB, HGF, HINT3, HIP1, HIP1R, HMOX1, HNRNPA3, HNRNPD, HNRNPDL, HNRNPUL1, HPGD, HPX, HSD17B10, HSD17B2, HSPA13, HSPA9, HSPH1, HTATIP2, HTRA4, IDE, IDH3A, IFI16, IFIT1, IGF2BP2, IGF2R, IGHA1, IGHA2, IGHV3-15, IGHV5-51, IGKV1D-12, IGKV1D-33, IGKV1D-39, IGKV3-20, IGKV3D-15, IGKV4-1, IGLC3, IGLL5, IGLV3-21, ILF3, INPPL1, IPO11, IPO13, IPO8, IRS2, ISOC1, ITGA5, ITGA6, ITGB4, ITPA, KANK2, KCMF1, KCTD21, KHDRBS1, KIAA1614, KLC4, KPNA1, KPNA2, KPNA3, KPNA6, LAGE3, LAMA4, LAMA5, LAMC3, LAMTOR2, LANCL2, LARP1, LARP4B, LBP, LDAH, LGALS1, LGMN, LIMA1, LIMS1, LIN28B, LMCD1, LMNB1, LMNB2, LMOD1, LNPEP, LONP1, LPL, LRBA, LRP2, LRRC1, LRRC40, LSM2, LSM4, LTN1, LYPLAL1, MAD1L1, MAGEA10, MAGED2, MAGOH, MAP1S, MAP2K1, MAP2K4, MAP3K4, MAP4, MAPK1, MARCHF6, MARK2, MAT1A, MAT2A, MBD3, MBTPS1, MCAM, MCM3, MCM4, MCM6, MDC1, MDH2, MED12L, MESD, MGLL, MICAL1, MICALL1, MMP2, MON2, MOV10, MPP7, MPST, MRC1, MRE11, MRI1, MTA1, MTA2, MTAP (PMID 31675489)
- MTMR10, MTOR, MX1, MYBBP1A, MYCBP2, MYEF2, MYH11, MYH2, MYL12B, MYL9, MYO1B, MYO1C, MYO1E, NAA15, NADSYN1, NAGA, NAIP, NAP1L4, NAPA, NASP, NAT10, NBEAL2, NCEH1, NCF2, NCKAP1L, NDRG1, NEK7, NELFE, NF1, NFKB1, NHERF1, NME2, NMNAT1, NNMT, NONO, NOS3, NRBP1, NRP1, NSUN2, NT5C, NT5E, NUBP2, NUDCD1, NUDT16, NUDT16L1, NUMA1, NUP37, NUP98, NUTF2, NXN, OAS3, OBSCN, OGA, OGDH, OPHN1, OSBP, OSBPL11, OSBPL1A, OSBPL2, OSBPL9, OSGEP, P4HA1, PACSIN2, PAICS, PALD1, PANK4, PAPOLA, PARP1, PARP14, PARVA, PBDC1, PCNA, PDE12, PEPD, PFAS, PFKM, PFKP, PFN2, PGAM1, PGM2, PGM3, PGRMC2, PHGDH, PIK3CB, PIK3R2, PIK3R4, PIP4K2C, PLCB3, PLCG1, PLCG2, PLD3, PLEK, PLEKHF1, PLEKHO2, PLOD3, PLS1, PLTP, PNKP, POLR1C, POLR2A, POLR2E, POLR3C, POLR3E, POTEC, PPFIA1, PPIH, PPIL1, PPL, PPP1CA, PPP1R12A, PPP1R8, PPP2R5C, PPP2R5D, PPP2R5E, PPP4R3B, PPP6C, PPP6R1, PPP6R3, PPT1, PRDX5, PRG2, PRKAA1, PRKAB1, PRKACB, PRKAG1, PRKAR2A, PRKCSH, PRMT5, PRPF38A, PRPF39, PRPF8, PRPSAP2, PSAP, PSG11, PSMA1, PSMB9, PSMD10, PSMD4, PSMD7, PSME1, PSME3, PSPC1, PTBP1, PTBP3, PTGES2, PTPN12, PTPN23, PTX3, PUM3, PURB (PMID 31675489)
- PYGM, QSOX1, RAB10, RAB11FIP1, RAB18, RAB1A, RAB3B, RAB6B, RAB8A, RABGAP1, RAC1, RAD21, RAE1, RALA, RALY, RANBP6, RANBP9, RBM39, RBM47, RBM8A, RCN1, RCN2, RDX, RFTN1, RGN, RHEB, RHOG, RIF1, RIGI, RMDN3, RNASE1, RNF20, RNF40, RNMT, ROCK1, RP1, RP1L1, RPA1, RPL10, RPL13, RPL14, RPL18, RPL22, RPL24, RPL30, RPL31, RPL4, RPL5, RPLP1, RPN2, RPS11, RPS12, RPS15, RPS17, RPS19, RPS2, RPS20, RPS21, RPS26, RPS3A, RPS6, RPTOR, RRM1, RTN3, RTRAF, RUVBL2, RYR1, S100A10, S100A11, SAMD9L, SART3, SCARB2, SCCPDH, SCIN, SCRIB, SCYL1, SEC13, SEC23B, SEC24B, SEC24C, SEC24D, SELENBP1, SELENOF, SEPHS1, SEPTIN10, SEPTIN3, SERPINA10, SET, SF3A2, SF3B2, SFTPD, SGTA, SH3GL1, SH3GLB1, SH3GLB2, SHBG, SIPA1L2, SIRT2, SKP1, SLC22A11, SLC3A2, SLC44A1, SLC44A2, SMARCA2, SMARCD2, SNRNP40, SNRNP70, SNRPA1, SNRPB2, SNRPD3, SNX17, SNX18, SNX5, SNX6, SNX8, SOD3, SORBS1, SPAG5, SPP2, SPR, SPTA1, SPTB, SPTBN2, SRPRA, SRRT, SRSF11, SRSF3, SRSF7, SSH3, STAG1, STARD10, STAT6, STBD1, STC1, STK26, STOM, STRN3, STX7, STXBP1, STXBP3, SULT1A1, SULT1A4, SUMF2, SUPT16H, SYK, SYMPK, SYNJ1, SYNPO, SZT2, TAGLN (PMID 31675489)
- TAGLN3, TALDO1, TBC1D10A, TBC1D9B, TBCD, TCF20, TES, TEX13C, TFG, TGFB1, THBS4, THOC2, THOC6, TIGAR, TINAGL1, TIPRL, TJP2, TKFC, TLE3, TLN2, TMEM33, CNOT12, TNPO2, TNS1, TNXB, TOLLIP, TOP1, TOR1A, TOR1B, TP53BP1, TRA2A, TRA2B, TRAPPC10, TRIM16, TRIM25, TRIM33, TRIM56, TRMT61A, TSC22D4, TSN, TTC7B, TTN, TUBA8, TWF1, TWF2, UAP1, UBA5, UBAC1, UBE2O, UBE4B, UBR5, UBXN1, UFD1, UGGT2, UMPS, UPF1, UPF2, UROD, USP24, USP34, USP47, USP9X, VAPA, VASP, VCAN, VCPIP1, VPS13C, VPS16, VPS18, VPS33B, VPS36, VPS4A, VPS4B, VPS51, VPS52, VPS53, VRK1, VWA8, WAPL, WASF2, WASHC5, WASL, WDFY1, WDR11, WDR13, WDR43, WDR81, WDR82, WDR91, WIPI1, XIRP2, XPC, XPO4, XRCC1, XRN2, XYLT1, YBX1, YES1, ZC3H4, ZC3HAV1L, ZC3HC1, ZFR, ZNF185, ZNF281 (PMID 31675489)
- ABCF3, ABHD10, ACAA1, ACAA2, ACADM, ACADS, ACADVL, ACAT1, ACAT2, ACO1, ACOT1, ACOT13, ACOX1, ACSF2, ACSL5, ACTR1A, ADAMTSL1, ADH1B, ADH5, AHCY, AIFM1, AK3, AK4, AKAP12, AKR1A1, AKR1B1, AKT2, ALDH16A1, ALDH18A1, ALDH1B1, ALDH1L1, ALDH1L2, ALDH4A1, ALDH6A1, ALDH9A1, ANPEP, ANXA1, ANXA4, ANXA5, ANXA7, AP2B1, APOE, APRT, ARFGAP3, ARPC1B, ARPC4, ASAH1, ASS1, ATAD3A, ATP5F1B, ATP5F1C, ATP5F1E, ATP5ME, ATP5PB, ATP5PO, ATP6V1A, ATP6V1B2, AZGP1, BAG2, BCAT2, BCKDHB, BCLAF1, BLMH, BPHL, BPNT2, BRIX1, C19orf12, CA5B, CALM2, CAMK2D, CAPG, CAPNS1, CARS1, CAT, CAVIN1, CAVIN3, CCDC51, CCT2, CCT4, CCT5, CCT6A, CCT7, CCT8, CD44, CD63, CHCHD3, CHMP1A, CKAP4, CKB, CLIC1, CLIC4, CLPX, CMBL, COL6A1, COL6A2, COL6A3, COLGALT1, COPB2, COPS4, CORO1C, COTL1, COX6C, COX7A2, COXFA4, CPNE1, CPQ, CPSF7, CRABP2, CRTAP, CSAD, CSK, CTSA, CTSB, CTSD, CUTA, DBT, DCTN3, DDB1, DDOST, DDX1, DDX39B, DECR1, DENR, DHRS4, DLD, DNPH1, DPYSL2, DPYSL3, DTYMK, ECH1, ECHDC1, ECHS1, ECI2, EEF1A1, EEF1D, EEF2, EIF2S1, EIF3B, EIF3I, EIF4A1, EIF6, EMC2, EMC7, EMD, ENO1, EPDR1, ERH, ERLIN1, ERLIN2, EXOC8 (PMID 34186270)
- FABP3, FAF2, FAH, FARSA, FARSB, FDXR, FECH, FKBP10, FKBP4, FKBP5, FKBP9, FN1, FSCN1, FSTL1, FTH1, GAMT, GANAB, GARS1, GART, GCDH, GDI2, GFM1, GGCT, GHITM, GLIPR2, GLUD1, GMFB, GNB4, GNPDA1, GNS, GOLGB1, GOLPH3, GORASP2, GOT1, GOT2, GPD1, GPD1L, GRSF1, GSS, GSTO1, GSTP1, GYG2, GYS1, H1-3, H1-5, H2AX, H2AZ2, H2BC18, H2BC21, HACL1, HADHB, HARS1, HDGF, HDGFL3, HIBCH, HLA-B, HNRNPA2B1, HNRNPC, HNRNPH2, HNRNPK, HNRNPM, HNRNPR, HNRNPU, HNRNPUL2, HSD11B1, HSD17B4, HSDL2, HSP90B1, HSPA1B, HSPA2, HSPA5, HSPA8, HSPD1, HTATSF1, HYOU1, IDH1, IDH2, IDH3B, IGBP1, IGF2BP3, IKBIP, ILK, IMMT, INPP5K, ISOC2, ITGA7, ITGAV, IVD, KCTD12, KPNA4, KPNB1, KRT1, KRT19, KRT9, KYAT3, LAMP1, LAMP2, LARS1, LDHB, LGALS3, LMAN1, LMAN2L, LRPAP1, LRPPRC, LYPLA1, MAP2K2, MAPK14, MATR3, MCCC1, MCCC2, MDH1, ME2, MECP2, MEST, MFGE8, MIF, MLST8, MOCS1, MPC2, MRC2, MRPL1, MRPL11, MRPL24, MRPS15, MRPS17, MRPS2, MRPS22, MRPS26, MRPS27, MRPS28, MRRF, MSN, MT2A, MTFR1L, MTHFD1, MTMR11, MVP, MYDGF, MYG1, MYH14, NAMPT, NANS, NAP1L1, NARS2, NCBP2, NUCLEOLIN, NDUFB10, NDUFS1, NDUFS3, NDUFS8 (PMID 34186270)
- NENF, NFU1, NIBAN1, NIF3L1, NIT2, NME1-NME2, NOLC1, NPM1, NUCKS1, NUDT21, NUP133, OGFR, OS9, OXCT1, P3H1, P3H3, P4HA2, P4HB, PA2G4, PABPC1, PABPC4, PALM, PAPSS1, PCBD1, PCBP2, PCYOX1, PDHB, PDHX, PDIA3, PDIA4, PDIA6, PDXK, PECR, PGK1, PGM1, PHB1, PHB2, PIGK, PIK3R1, PIP4K2B, PITRM1, PKM, PLBD2, PLIN2, PLIN3, PLIN4, PLOD1, PLOD2, PLPP1, PML, PMPCB, PNP, PPIB, PPME1, PPP1R18, PPP2R1A, PRAF2, PRCP, PRDX2, PRDX4, PRDX6, PRKAR1A, PRMT1, PRPF19, PRPH, PRRC1, PSMA2, PSMA3, PSMA4, PSMA5, PSMA7, PSMB3, PSMB5, PSMB7, PSMC3, PSMD14, PTGR1, PTMS, PTTG1IP, PWP1, PXN, PYGB, PYGL, RACK1, RAN, RBM10, RCC1, RCN3, RMDN1, RNH1, RPF2, RPL11, RPL12, RPL13A, RPL17, RPL23A, RPL26, RPL27A, RPL28, RPL3, RPL34, RPL35, RPL35A, RPL37, RPL6, RPL7, RPL7A, RPL8, RPLP0, RPS16, RPS18, RPS23, RPS24, RPS28, RPSA, RRS1, RSL1D1, RTCB, RUVBL1, SAFB, SARS1, SCAMP3, SCO1, SCP2, SCRN2, SDHA, SDHB, SEC16A, SEC31A, SEC61B, SEPTIN2, SEPTIN7, SEPTIN9, SERINC1, SERPINE1, SERPINH1, SGSH, SH3KBP1, SHMT1, SLC35F6, SLFN5, SMPDL3A, SNU13, SNX2, SOD2, SPRYD4, SPTLC1, SQOR, SQSTM1, SRM (PMID 34186270)
- SRPX, SRRM1, SRRM2, SRSF10, SRSF2, SRSF6, SSB, SSBP1, SSR1, ST13, SUB1, SUCLA2, SUMO1, SUMO3, SYNM, TAF15, TARS1, TCEAL3, TCOF1, TCP1, THRAP3, THUMPD1, TIMM23B, TLN1, TMED10, TMEM11, TNC, TOR1AIP2, TP53I3, TPM3, TRAP1, TST, TUFM, TXNDC5, TXNRD2, U2AF2, UBA1, UBE2V2, UBE4A, UGDH, UGP2, UQCRC2, UQCRFS1, VCP, VDAC1, VMA12, VPS35, WARS1, WDR1, XPNPEP1, XRCC5, XRCC6, YWHAE, YWHAG, YWHAQ, YWHAZ, ZNF326, ZPR1 (PMID 34186270)
- AACS, AAMDC, AAMP, AASS, ABCF1, ABCF2, ABRACL, ACACA, ACLY, ACOT7, ADD2, ADSL, AIF1L, AP1M2, APP, ARID3B, ARMC6, ASNS, ATP1B3, ATXN2L, BCAT1, BCCIP, BMS1, BRD4, BTF3, BUB1B, BUB3, BYSL, CACYBP, CAPRIN1, CARM1, CBR1, CCDC47, CCDC6, CD2AP, CDC123, CEBPZ, CGN, CHAF1A, CHEK1, CHLSN, CHORDC1, CLNS1A, CLPTM1, CNN2, CNOT1, CPSF1, CPSF3, CRABP1, CRMP1, CSDE1, CSE1L, CTBP2, CYP2S1, CYP51A1, DAP3, DCAF13, DCTPP1, DDX18, DDX20, DDX21, DDX27, DDX39A, DDX47, DDX6, DHCR24, DHX15, DHX30, DHX9, DNAJA1, DNAJC2, DNAJC7, DNMT3B, DNTTIP2, DPM3, DPPA4, DRG1, DUT, EBNA1BP2, ECPAS, EDF1, EEF1E1, EHMT2, EIF1AY, EIF2A, EIF3A, EIF3D, EIF3E, EIF3L, EIF3M, ELAC2, ELP2, ENO2, ENSA, EPCAM, ESRP1, ESYT1, ETF1, EXOSC10, EXOSC7, F11R, FABP7, FADS2, FAM3C, FAU, FDFT1, FDPS, FGF2, FKBP8, FLNA, FTSJ3, G3BP1, G3BP2, GATAD2A, GCN1, GEMIN4, GEMIN5, GIGYF2, GJA1, GLDC, GMDS, GMPS, GNL3, GOLM1, GPC4, GPX1, GPX4, GSPT1, GTPBP4, HDAC2, HEATR1, HELLS, HMGB3, HMGCS1, HSPA4, IARS1, ILF2, IPO4, IPO5, IPO9, IST1, JPT1, JPT2, KARS1, KDM1A, KIF11, KIF2A, KNOP1, L1TD1, LAS1L (PMID 37567409)
- LIG1, LIN28A, LPCAT1, LSM14A, LSM14B, LSS, MAD2L1, MAN2A1, MAP7, MARCKSL1, MARS1, MAT2B, MCM2, MCM5, MCM7, MCMBP, METAP2, MGST1, MRTO4, MSH2, MSH6, MTA3, MTHFD1L, MTHFD2, MTREX, NAA50, NCAPH, NCBP1, NCLN, NIFK, NLE1, NLN, NME1, NME4, NOL11, NOL6, NOP16, NOP2, NOSIP, NPM3, NT5DC1, NUDC, NUFIP2, NUP107, NUP155, NUP205, NUP214, NUP35, NUP50, NUP85, NUP93, OAT, OCIAD1, OCIAD2, PAIP2, PALS2, PAWR, PDCD10, PDCD11, PDCL3, PELP1, PES1, PGD, PGM2L1, PGRMC1, PHF6, PLRG1, PODXL, POLD1, POLD3, POLDIP3, POLR2B, POR, PPAT, PPM1B, PPM1G, PPP2R1B, PRDX1, PRIM2, PRPF6, PRRC2A, PRRC2C, PSAT1, PSIP1, PSME4, PSMG2, PTGES3, PTMA, PUS1, PUS7, PYCARD, PYM1, RAB13, RANBP1, RBBP4, RBM26, RBM4, RBPMS2, RCC2, RCL1, RDH11, RECQL, RFC2, RFC3, RFC5, RPAP3, RPL10A, RPL18A, RPL19, RPL21, RPL22L1, RPL23, RPL26L1, RPL27, RPL29, RPL32, RPL36, RPL9, RPLP2, RPRD1A, RPS13, RPS14, RPS15A, RPS25, RPS27, RPS3, RPS4X, RPS5, RPS7, RPS8, RRM2, RRM2B, RRP15, RRP9, RTF1, SAE1, SAFB2, SALL2, SALL4, SEC63, SF3B1, SH3PXD2B, SHPK, SLC16A1, SLC1A5, SLC29A1, SLC38A1, SLC39A14, SLC5A6, SLC7A1 (PMID 37567409)
- SLC7A3, SMARCA5, SMC4, SMNDC1, SNW1, SPATS2L, SRPK1, SRSF9, SSRP1, STAG2, STAU1, STRAP, STRBP, TACC3, TBL3, FASTKD4, TEX10, THY1, TK1, TKT, TMOD3, TMX1, TNPO1, TNPO3, TOP2A, TPP2, TRIM24, TRIM28, TRIM71, TRIP6, TSR1, TTC1, TTLL12, TUBA4A, TXLNA, TXNDC9, U2SURP, UBAP2L, UBE2C, UBE2K, UBE2S, UBTF, UCHL1, UCK2, UNC45A, USP10, USP7, UTP15, UTP4, VARS1, VAT1L, VRTN, WBP11, WDHD1, WDR12, WDR18, WDR36, XPO1, XPO5, YBX3, YME1L1, YTHDF2, YTHDF3, ZC3H15, ZC3HAV1, ZFAND6, ZMYM2, ZNF638 (PMID 37567409)
- ABRAXAS2, ACKR3, ACTA1, ACTN1, ACTR1B, ACTR2, ADPRS, AFAP1L1, AGMAT, AIFM2, AKAP1, AKT1S1, ALDH3A2, ALG13, ANTXR1, ANXA3, ARAF, ATG16L1, ATP10B, ATP6V1D, ATP6V1G1, MT-ATP8, BBOF1, BID, BMPR1A, C4A, C5AR2, RIMOC1, CAB39, CAND1, CAPSL, CCDC12, CCDC22, CCDC63, CCT6B, CD82, CDK13, CDK16, CEP135, CEP70, CFAP74, CHCHD1, CHML, CHMP7, CHSY3, CHTF8, CLEC3B, CLK3, CLPB, IFT38, CMC1, CMIP, CNEP1R1, CNOT10, CNTRL, COMMD9, COPG2, COQ8B, COX15, CPNE7, CPNE8, CSTF3, MT-CYB, DBN1, DCK, DCTN4, DDX49, DERL1, DES, DHODH, DHX16, DNAH10, DNAH8, DNAJC5, DPYD, ELAPOR1, ELMO2, EPB41, F9, FAHD2A, FAM114A2, FAM13B, FAM3A, FARS2, FBXL20, FHL3, FIP1L1, FLG2, FLNB, FLT4, FN3KRP, FTL, FZD6, GATAD1, GINS1, GIT2, GNAO1, GOLGA4, GOLGA8R, GPN3, GRIPAP1, GTF3C1, GYPC, H1-1, HFE, HMGA1, HMGN1, HMGN3, HNRNPL, HOOK3, HPF1, HTRA1, ICAM5, IGF2, INCENP, INIP, INPP5F, INSR, INTS1, INTS8, IQGAP3, ITFG1, ITGAE, IWS1, KIF7, KRT13, KRT85, KTN1, LDLRAP1, LEO1, LIG3, LIMCH1, LIMK1, LLGL1, LRRFIP2, LRSAM1, LRWD1, LSM12, MAFF, MAFG, MAP1LC3B2, MAP4K4, MAZ, MCFD2, MED10, MED27, METTL15, MGME1, MLYCD, MOCOS (PMID 33376534)
- MORF4L1, MPI, MPV17, MRPL13, MRPL32, MSH3, MST1, MSTO1, MTBP, MTCL1, MTR, MYL6B, MYO19, MYO1G, NDC80, NECAP2, NEDD4, NELFA, NFXL1, NOM1, NOMO2, NOP53, NUDCD2, OCRL, OIT3, ORMDL2, OSGEPL1, OTUD5, P2RX4, PCBP3, PDE1A, PDP1, PDRG1, PHLDB1, PIH1D1, PKLR, PLEKHF2, PLK1, PLPP6, PNISR, POP7, PPHLN1, PPOX, PPT2, PRC1, PRPS1, PRPSAP1, PRTFDC1, PSMF1, PTS, PYCR1, QTGAL, RAB24, RAB43, RAB6D, RALGPS2, RANBP10, RAP1B, RBM15B, RBMS1, RDH13, RETREG2, RICTOR, RNF170, RPP40, RPS27A, RPS27L, RPS29, RRAS2, RTF2, RUSF1, SAP30BP, SCAF4, SDE2, SEC22A, SERPINB7, SERPIND1, SFXN2, SLC19A1, SLC25A25, SLC25A28, SLC30A6, SLC34A1, SLC35A1, SLC39A10, SLC6A6, SMAD4, SMAD9, SMPD4, SNAP29, SNCA, SNRPC, SNUPN, SON, SPG7, SPOUT1, SQLE, STAMBP, STK24, STXBP5, SURF6, SUSD4, SUZ12, SVIL, SYNCRIP, SYNE2, TBC1D13, TBCEL-TECTA, TCP11L1, TEDC1, TENT4B, TF, TGFBR2, THADA, THSD1, TIA1, TMA7, TMEM201, TMEM38B, TMEM9B, TNFAIP2, TOPBP1, TPM1, TPM2, TPM4, TPMT, TRAPPC8, TRIM27, TRIM47, TRIR, TRMT1, TRRAP, TSSC4, TTC39C, TTLL11, TUT1, UBAP2, UBE2E3, UBQLN1, USP11, VPS35L, WDR44, WDR5, WFS1, XPNPEP3, YTHDC1, ZBTB7B, ZFAND2B, ZFHX4, ZFTRAF1 (PMID 33376534)
- ZNF148, ZNF428, ZNF593 (PMID 33376534)
- ALDOA, ARL6IP5, ARSB, ASPH, COPS7B, CRIP2, GAA, GAP43, GM2A, GPM6A, HSBP1, LASP1, NDRG2, NDUFAB1, NEFM, PSMB1, PTPRF, SERBP1, SLC25A4, SNRPD1, STMN1, TPI1, TPP1, TPPP3, UBQLN2, WDR37, WLS (PMID 37664457)
- APAF1, BAD, BAK1, BAX, BCL2, BCL2L2, BOK, CAD, CASP10, CASP3, CASP6, CASP7, CASP8, CDKN1A, CRADD, DFFA, FADD, FAS, GADD45A, WEE1 (PMID 21277958)
- CPA4, ITGB1, ITM2C, LIN37, LRCH3, MMP9, MRPL52, MTMR14, PDGFRB, PEX6, POLE4, SLC23A2, TIMP2, UTP23, VIM, VMA22, WDR46, XPOT, ZBTB4 (PMID 32981897)
- ARRB2, CFAP61, DCAF15, DET1, FOXJ3, GATB, GLRA4, GPER1, MTFR1, NEK11, NR5A2, RABGAP1L, SNX32, TGFB3, TNFRSF25, TNIP2 (PMID 33181973)
- AHNAK, ANXA2, CCT3, CFL1, EEF1G, EZR, FLNC, GAPDH, LDHA, NPHS1, NPHS2, VCAM1, VCL (PMID 33024228)
- MFN1, NDUFB8, NQO1, OPA1, PPARGC1A, SIRT1 (PMID 36549428)
- IGF1, MSI1, NES, TH, TUBB3 (PMID 27271280)
- AQP5, FASN, SCNN1G (PMID 27522653)
- AR, CTNNB1, OCLN (PMID 26922907)
- CYP11A1, CYP19A1, HSD3B2 (PMID 27112698)
- FCGR3A, FUT4, ITGAX (PMID 32080224)
- GFAP, ID2, MAP2 (PMID 35069845)
- BCL2L1, NFE2L2 (PMID 34664771)
- CCNB1, CDK1 (PMID 36633214)
- COX4I1, PTGS2 (PMID 38006930)
- FABP4, SLC2A4 (PMID 32175033)
- FOXA1, TJP1 (PMID 26363213)
- HLA-G, ICAM1 (PMID 33953208)
- NCOA4, SLC7A11 (PMID 38103660)
- RUNX2, SP7 (PMID 35780740)
- SCNN1A, SGK1 (PMID 29605410)
- WWTR1, YAP1 (PMID 38326183)
- ABCG2 (PMID 27036933)
- CCND1 (PMID 29383186)
- CDH1 (PMID 23391485)
- CSNK1A1 (PMID 32360864)
- CXCL8 (PMID 28736254)
- CYP1A1 (PMID 33258555)
- DNMT1 (PMID 34537452)
- ESR1 (PMID 12753421)
- ESR2 (PMID 18007998)
- H4C15 (PMID 33670352)
- IL15 (PMID 31715268)
- IL5 (PMID 39004390)
- IL6ST (PMID 31339859)
- LEP (PMID 27145005)
- MCL1 (PMID 33039870)
- PTEN (PMID 21890461)
- SLC1A2 (PMID 32363662)
- SOD1 (PMID 37944787)
- SULT1E1 (PMID 18634814)
- TET2 (PMID 32105160)
- TNF (PMID 30238673)
- TP53 (PMID 23222814)
- UQCRC1 (PMID 30099677)
- VEGFA (PMID 23672405)
- WNT2 (PMID 30303745)
- XIAP (PMID 38372072)

Bisphenol A affects the expression of mRNA:
- A2M, AAK1, AAMDC, AARS1, AATF, ABCC2, ABCC3, ABCC6, ABCC6P2, ABCF2, ABHD4, ABLIM3, ACAA1, ACAA2, ACADSB, ACADVL, ACAT2, ACLY, ACP2, ACSF2, ACSL3, ACSL4, ACSM2A, ACSM2B, ACSS2, ACSS3, ACTA2, ACTB, ACTG1, ACTN4, ACTR3, ACVR1, ACY1, ADAM17, ADAM9, ADH4, ADH5, ADH6, ADI1, ADM2, ADRM1, ADSS1, AFMID, AFP, AGBL5, AGFG2, AGMAT, AGPAT1, GPAT3, AGRN, AGT, AGXT, AHCY, AHNAK, AHSG, AIFM2, AIMP1, AIMP2, AJUBA, AK4, AKAP12, AKNA, AKR1B1, AKR1B10, AKR1C1, AKR1C2, AKR1C3, AKR1C4, AKR1D1, AKR7A2, ALAS1, ALB, ALDH18A1, ALDH1L1, ALDH5A1, ALDH6A1, ALDH7A1, ALDOA, ALDOC, AMBP, AMT, ANAPC13, ANAPC15, ANG, ANGPTL4, ANKRD11, ANKRD30BL, ANKRD37, ANKRD65, ANLN, ANP32A, ANP32B, ANPEP, ANTXR1, ANXA4, ANXA6, ANXA7, AOC3, AP1AR, AP1S1, APEH, APMAP, APOA1, APOA2, APOA4, APOA5, APOB, APOBEC3C, APOC1, APOC2, APOC3, APOE, APOF, APOH, APOL1, APOM, AQP3, AQP8, ARF1, ARF4, ARF5, ARFGAP1, ARFGEF2, ARG1, ARHGAP17, ARHGAP18, ARHGDIA, ARHGEF2, ARIH2, ARL2, ARL6IP1, ARL8B, ARLN, ARRB2, ARRDC3, ART4, ASAH1, ASB9, ASF1A, ASF1B, ASGR2, ASPH, ASPSCR1, ASRGL1, ASS1, ATAD2, ATF4, ATG101, ATIC, ATOX1 (PMID 30903817)
- ATP1A1, ATP1B1, ATP2A2, ATP5F1A, ATP5F1B, ATP5F1C, ATP5F1D, ATP5F1E, ATP5IF1, ATP5MC1, ATP5MC3, ATP5ME, ATP5MF, ATP5MG, ATP5MK, ATP5PD, ATP5PO, ATP6V0B, ATP6V0D2, ATP6V0E2, ATP6V1E1, ATPAF1, ATXN2L, AUP1, AURKB, AVPI1, B2M, BAIAP2L1, BAIAP2L2, BCAM, BCAP31, BCAR1, BCL2L1, BCL2L2, BCL7C, BDH2, BEX2, BHMT, BICDL1, BLOC1S1, BLVRB, BMP4, BNIP3, BNIP3L, BOK, BOP1, BPHL, BPIFB2, BRD2, BRI3, BRI3BP, BRK1, BRPF3, BSG, BST2, BTBD2, BUB1, BUD31, C11orf24, ATP5MJ, TRIR, C1orf115, C2orf72, C3, C5AR1, C6orf62, C8A, CA9, CADM1, CALM2, CALM3, CALR, CAMK2N1, CANX, CAPN2, CAT, CAVIN1, CBS, CBX1, CBX2, CBX3, CBX4, CCDC183, CCDC34, CCDC59, CCDC69, CCL20, CCNE1, CCNG1, CCNL2, CCPG1, CCT4, CD151, CD55, CD63, CD68, CD7, CD74, CDA, CDC16, CDC42EP1, CDC42EP2, CDC42EP4, CDC45, CDCA3, CDCA4, CDCA5, CDCA7, CDCA8, CDK1, CDK2, CDK2AP1, CDK2AP2, CDKN2C, CDR2, CDT1, CDV3, CEBPB, CEBPG, CENPW, CES1, CETN2, CFI, CFL1, CHAF1A, CHCHD1, CHCHD10, CHDH, CHIC2, CHMP4A, CHST13, CHST15, CIDECP1, CITED2, CKB, CLCN3, CLCN7, CLDN19, CLGN, CLIC1, CLIP1, CLPTM1L, CLU, CMSS1, CMTM3, CMTM8, CNIH1, CNN3, CNOT8, CNP (PMID 30903817)
- COA3, COASY, COCH, COG4, COL16A1, COL18A1, COL27A1, COL2A1, COL9A3, COLGALT1, COMMD4, COPG1, COX5B, COX6B1, COX6C, COX7B, COX7C, COX8A, CP, CPB2, CPEB4, CPLX2, CPNE1, CPOX, CPVL, CREG1, CRIP1, CRIP2, CRLF1, CS, CSE1L, CSGALNACT2, CSNK1A1, CSNK2A1, CSNK2A2, CSNK2B, CSRP2, CST3, CSTB, CTDSPL, CTH, CTNNA1, CTNNB1, CTNNBIP1, CTNND1, CTNS, CTSB, CTSC, CTSH, CTSL, CUTA, CX3CL1, CYB5A, CYB5B, CYB5R3, CYC1, CYCS, CYGB, CYP19A1, CYP24A1, CYP2W1, CYP4F11, CYP4F3, CYTOR, DAD1, DANCR, DAP3, DBI, DCDC2, DCTPP1, DDB2, DDC, DDRGK1, DDX21, DDX27, DEK, DEPDC1B, GSDME, DGAT1, DGAT2, DGKK, DHCR24, DHFR, DHRS1, DHRS2, DIMT1, DIO1, DKC1, DKK1, DLGAP4, DLGAP5, DLK1, DMTN, DNAJA3, DNAJB11, DNAJB4, DNAJC1, DNAJC10, DNAJC2, DNPH1, DNTTIP2, DPCD, DPEP1, DPM3, DPP4, DPYSL2, DSN1, DTD1, DTL, DTYMK, DUSP12, DUT, DVL1, DYNC1LI1, DYNLL1, E2F1, E2F6, EBP, ECH1, ECHS1, ECI2, ECPAS, EDEM2, EDF1, EEF1A1, EEF1B2, EEF1E1, EEF2, EFCAB11, EFNA1, EHHADH, EIF1, EIF1B, EIF2A, EIF2D, EIF2S2, EIF3A, EIF3C, EIF3D, EIF3E, EIF3J, EIF3M, EIF4A1, EIF4A2, EIF4B, EIF4EBP1, EIF4G2, EIF5, EIF5A, EIF6 (PMID 30903817)
- ELOVL2, EMC2, EMC7, EMD, ENO1, ENO3, ENPP1, ENPP3, EPAS1, EPB41L2, EPHX1, EPHX2, EPO, EPOP, EPRS1, ERBB2, ERG28, ERGIC1, ERH, ERLEC1, ERN1, ERO1A, ESPN, ESRRA, ETF1, ETFA, ETFB, ETNK2, ETV4, F10, F11, F2, F2RL1, FABP1, FABP5, FADS2, FADS3, FAM111B, FAM162A, GASK1B, FAM3B, FAM50A, SACK1D, SACK1G, CIAO2B, FANCL, FARP1, FARSB, FAU, FBLN1, FBXO25, FBXO42, FBXO5, FCGRT, FDFT1, FDPS, FDXR, FEN1, FEZ2, FGA, FGB, FGFR4, FGG, FKBP1A, FKBP2, FKBP3, FLII, FLNA, FLOT1, FMO5, FN1, FN3KRP, FNDC10, FNDC4, FNTA, FNTB, FOXK2, FOXM1, FOXQ1, FOXRED2, FREM1, FSCN1, FTCD, FTH1, FTL, FXYD1, FXYD2, FZD4, G6PC1, GAB2, GABARAPL1, GABRE, GADD45A, GALK1, GALM, GAMT, GAPDH, GAR1, GARS1, GART, GAS5, GBE1, GCHFR, GCKR, GCLM, GCNT3, GDI1, GDPD5, GEMIN6, GFPT1, GGA2, GGH, GHITM, GINS1, GINS2, GIPC2, GJB1, GK, GLA, GLDC, GLO1, GLRX, GLRX3, GLRX5, GLT8D1, GLUD1, GLUD2, GLYCTK, GM2A, GMNN, GMPPA, GMPR2, GNA13, GNAS, GNG5, GNL2, GNMT, GOLT1A, GORASP2, GOT1, GPAM, GPC3, GPCPD1, GPHA2, GPI, GPR108, GPX2, GPX3, GPX4, GRB7 (PMID 30903817)
- GREB1, GRHPR, GRINA, GSN, GSR, GSTA1, GSTA2, GSTA4, GSTK1, GSTM4, GSTT1, GTF2E2, GTPBP2, GYS1, H1-0, H2AX, H2AZ1, H2AZ2, H3-3A, H3-3B, H3P6, HAAO, HADH, HAMP, HAT1, HAUS1, HAUS4, HAX1, HDAC1, HDAC3, HELLS, HEPACAM, HERPUD1, HHEX, HID1, HINT1, H2AC6, HK2, HLA-B, HLA-C, HM13, HMGA1, HMGA2, HMGB1, HMGB2, HMGCR, HMGCS1, HMGN2, HMGN3, HMOX1, HNRNPA1P10, HNRNPA2B1, HNRNPA3, HNRNPH1, HNRNPM, HOXD1, HP, HPCAL1, HPD, HPN, HPR, HSBP1, HSD17B7, HSD17B7P2, HSD3B7, HSDL2, HSF1, HSP90AA1, HSPA13, HSPA1A, HSPA1B, HSPA8, HSPA9, HSPD1, HSPE1, HSPH1, HYAL1, HYAL2, IARS1, IARS2, IBTK, ICAM1, IDH2, IDH3B, IDI1, IFT25, IGDCC3, IGF2, IGF2R, IGFBP1, ELP1, IKBKG, IL17RB, IL32, IL4R, IL6R, IMP4, INHA, INHBC, INPP1, INSIG2, IP6K2, IPO4, IRF2BP2, ISCA1, ISCU, ISG20, ISM2, ISYNA1, ITGA2, ITGB1, ITIH2, ITM2B, ITM2C, JAG1, JOSD1, JUND, KANK1, KANK4, KATNB1, KAZALD1, KCMF1, KCNMB3, KDELR2, KDM1A, KDM3A, KHK, KIAA2013, KIF11, KIF20A, KIF22, KIF2C, KIFC1, KLB, KLC2, KLC4, KLHDC3, KLHDC7B, KLHL21, KPNB1, KRT18, KRT8, KRTCAP2, KYNU, LAMA5, LANCL1, LAPTM4A, LARP1B, LARS1, LCAT (PMID 30903817)
